MNXR206567: reaction in the MetaNetX namespace

Reaction: 5 superoxide + 3 (4Z,7Z,10Z,13Z,16Z,19Z)-docosahexaenoate = 3 10-peroxy-docosahexaenoate + 4 H2O
Not balanced or not checked.

The same reaction in each source database:
- VMH RE2852C: 5 h + 5 superoxide + 3 cervonic acid, C22:6 n-3 => 4 Water + 3 10-peroxy-docosahexaenoate
